Pathway: UDP-N-acetyl-alpha-D-glucosamine biosynthesis
Organism: Streptococcus gordonii (strain Challis / ATCC 35105 / BCRC 15272 / CH1 / DL1 / V288)

Class: Nucleotide-sugar biosynthesis

Sub-pathway: N-acetyl-alpha-D-glucosamine 1-phosphate from alpha-D-glucosamine 6-phosphate (route II)
Step 2 of 2: Bifunctional protein GlmU, gene glmU (SGO_1469), UniProt A8AY88, EC 2.7.7.23, 2.3.1.157
  alpha-D-glucosamine 1-phosphate + acetyl-CoA = N-acetyl-alpha-D-glucosamine 1-phosphate + CoA + H(+) [RHEA:13725]
  N-acetyl-alpha-D-glucosamine 1-phosphate + UTP + H(+) = UDP-N-acetyl-alpha-D-glucosamine + diphosphate [RHEA:13509]
  Cofactors: Mg(2+)
  Location: Cytoplasm
  Evidence for the pathway: by sequence model

Sub-pathway: UDP-N-acetyl-alpha-D-glucosamine from N-acetyl-alpha-D-glucosamine 1-phosphate
Step 1 of 1: Bifunctional protein GlmU, gene glmU (SGO_1469), UniProt A8AY88, EC 2.7.7.23, 2.3.1.157
  alpha-D-glucosamine 1-phosphate + acetyl-CoA = N-acetyl-alpha-D-glucosamine 1-phosphate + CoA + H(+) [RHEA:13725]
  N-acetyl-alpha-D-glucosamine 1-phosphate + UTP + H(+) = UDP-N-acetyl-alpha-D-glucosamine + diphosphate [RHEA:13509]
  Cofactors: Mg(2+)
  Location: Cytoplasm
  Function: Catalyzes the last two sequential reactions in the de novo biosynthetic pathway for UDP-N-acetylglucosamine (UDP-GlcNAc). The C-terminal domain catalyzes the transfer of acetyl group from acetyl coenzyme A to glucosamine-1-phosphate (GlcN-1-P) to produce N-acetylglucosamine-1-phosphate (GlcNAc-1-P), which is converted into UDP-GlcNAc by the transfer of uridine 5-monophosphate (from uridine 5-triphosphate), a reaction catalyzed by the N-terminal domain.
  Evidence for the pathway: by sequence model
